Organism: Rubrobacter xylanophilus (strain DSM 9941 / JCM 11954 / NBRC 16129 / PRD-1)

Sub-pathway: AMP from adenine
Step 1 of 1: Adenine phosphoribosyltransferase, gene apt (Rxyl_1432), UniProt Q1AW34, EC 2.4.2.7
  AMP + diphosphate = 5-phospho-alpha-D-ribose 1-diphosphate + adenine [RHEA:16609]
  Location: Cytoplasm
  Function: Catalyzes a salvage reaction resulting in the formation of AMP, that is energically less costly than de novo synthesis.
  Evidence for the pathway: by sequence model

Pathway: AMP biosynthesis via salvage pathway (purine metabolism) in Rubrobacter xylanophilus (strain DSM 9941 / JCM 11954 / NBRC 16129 / PRD-1).
